[(1->4)-alpha-D-galacturonosyl](n-2) (cpd43451) in ModelSEED biochemistry

Formed in:
- H2O + Pectate <=> Digalacturonate + [(1->4)-alpha-D-galacturonosyl](n-2) (rxn54054)
- Pectate <=> 4-(4-Deoxy-alpha-D-gluc-4-enuronosyl)-D-galacturonate + [(1->4)-alpha-D-galacturonosyl](n-2) (rxn54220)